MNXR137732: alginate o-acetyltransferase

Reaction: acetylated alginate (MNXM10555) + ACP (MNXM740696) = Epimerized Alginate Dimer (MNXM11495) + Acetyl-ACP (MNXM727677)
Not balanced or not checked.
Compounds:
- acetylated alginate (MNXM10555; metacycM:Acetylated-Alginate), C34H39O33*2, charge -5, SMILES [*]O[C@@H]1O[C@@H](C(=O)[O-])[C@@H](O[C@@H]2O[C@H](C(=O)[O-])[C@@H](O[C@@H]3O[C@@H](C(=O)[O-])[C@@H](O[C@@H]4O[C@H](C(=O)[O-])[C@@H](O[C@@H]5O[C@@H](C(=O)[O-])[C@@H](O[*])[C@H](O)[C@@H]5O)[C@H](O)[C@@H]4OC(C)=O)[C@H](O)[C@@H]3O)[C@H](OC(C)=O)[C@@H]2O)[C@H](O)[C@@H]1O
- ACP (MNXM740696; seedM:cpd11493)
- Epimerized Alginate Dimer (MNXM11495; seedM:cpd17075)
- Acetyl-ACP (MNXM727677; seedM:cpd11494)

The same reaction in each source database:
- ModelSEED rxn13806 (alginate o-acetyltransferase; ALGNA): Acetyl-ACP + Epimerized Alginate Dimer = ACP + Acetylated Alginate
